One subsystem of Recon3D flux-consistent model, a genome-scale metabolic model of Homo sapiens, version 3.01: 9 reactions and 31 genes.

reaction | equation | compartment | EC | gene rule | PMID
Microsomal Epoxide Hydrolase | H2O + 9,10-Epoxyoctadecenoic acid (9(10)-EpOME) ⇌ 9,10-Hydroxyoctadec-12(Z)-Enoate | cytosol | 3.3.2.9 | EPHX2 | 10933884
RE3413 | 4-Hydroxy-2-Nonenal ⇌ 3,4-Epoxynonanal | cytosol | 6.2.1.3 | - | 11408659, 11686005
RE3417 | 1-Hydroperoxy-8-Carboxyoctyl 3,4-Epoxynon-(2E)-Enyl Ether ⇌ 3 H+ + 3,4-Epoxynonanal + Azelaic Acid | cytosol | 1.2.1.3 | - | 11408659, 11686005
RE3420 | 1-Hydroperoxy-8-Carboxyoctyl 3,4-Epoxynon-(2E)-Enyl Ether ⇌ 5 H+ + 4-Oxo-2-Nonenal + Azelaic Acid | cytosol | 1.2.1.3 | - | 11408659, 11686005
RE2346 | 4-Hydroperoxy-2-Nonenal ⇌ H2O + 4-Oxo-2-Nonenal | cytosol | - | - | 11408659, 11686005
Linoleate 13S-Lipoxygenase | Oxygen + Linoleate → H+ + 13-L-Hydroperoxylinoleic Acid | cytosol | 1.13.11.12, 1.13.11.33 | ALOX15 or ALOX15B | -
RE3411 | H2O + H+ + 13-L-Hydroperoxylinoleic Acid ⇌ 4-Hydroperoxy-2-Nonenal + Nonanoic Acid | cytosol | 6.2.1.3 | - | 11408659, 11686005
Unspecific Monooxygenase | Oxygen + H+ + NADPH + Linoleate → H2O + NADP+ + (9Z)-12,13-Epoxyoctadecenoic acid (12(13)-EpOME) | cytosol | 1.14.14.1 | CYP3A43 or CYP2D6 or CYP3A5 or CYP2C18 or CYP2E1 or CYP2J2 or CYP19A1 or CYP1B1 or CYP2C9 or CYP2C8 or CYP1A1 or CYP1A2 or CYP4B1 or CYP2U1 or CYP3A4 or CYP3A7 or CYP2C19 or CYP2S1 or CYP4F11 or CYP4Z1 or CYP4F12 or CYP4X1 or CYP4F8 or CYP2B6 or CYP2F1 or CYP2A13 or CYP2A7 or CYP2A6 | -
Microsomal Epoxide Hydrolase | H2O + (9Z)-12,13-Epoxyoctadecenoic acid (12(13)-EpOME) ⇌ 12,13-Hydroxyoctadec-9(Z)-Enoate | cytosol | 3.3.2.9 | EPHX2 | 10933884

Genes: EPHX2, ALOX15, ALOX15B, CYP3A43, CYP2D6, CYP3A5, CYP2C18, CYP2E1, CYP2J2, CYP19A1, CYP1B1, CYP2C9, CYP2C8, CYP1A1, CYP1A2, CYP4B1, CYP2U1, CYP3A4, CYP3A7, CYP2C19, CYP2S1, CYP4F11, CYP4Z1, CYP4F12, CYP4X1, CYP4F8, CYP2B6, CYP2F1, CYP2A13, CYP2A7, CYP2A6

Subsystem: Linoleate metabolism